Remifentanil
KEGG compound C08021

[Properties]
Formula: C20H28N2O5
Exact mass: 376.1998
Mol weight: 376.45

[Comment]
Same as: D08473

[Cross-references]
CAS: 132875-61-7
PubChem: 10221
ChEBI: 8802
J-GLOBAL: J423.836B
